Reaction: (E)-nonaprenyl-diphosphate:isopentenyl-diphosphate nonaprenyltranstransferase
KEGG reaction R08747
Also called: all-trans-nonaprenyl-diphosphate:isopentenyl-diphosphate nonaprenyltranstransferase

Equation:
all-trans-Nonaprenyl diphosphate + Isopentenyl diphosphate <=> all-trans-Decaprenyl diphosphate + Diphosphate

Compounds:
* Diphosphate (C00013, H4P2O7)
* Isopentenyl diphosphate (C00129, C5H12O7P2)
* all-trans-Nonaprenyl diphosphate (C04145, C45H76O7P2)
* all-trans-Decaprenyl diphosphate (C17432, C50H84O7P2)

Substrate-product pairs:
* Isopentenyl diphosphate / all-trans-Decaprenyl diphosphate (RC00279)

Enzymes:
* (EC 2.5.1.-)
